Relations of Homo sapiens MSLNL in Comparative Toxicogenomics Database, through Pathway Commons

MSLNL is affected by benzo[a]pyrene [PMID 27901495]; valproic acid [PMID 29154799].